Relations of Homo sapiens EDC4 in PhosphoSitePlus, through Pathway Commons

EDC4 has its phosphorylation controlled by IKBKB [PMID 23186163, 23749302, 24719451, 27251275, 30467221].